Possible Homo sapiens genes, matched automatically to the figure's text: KLHL27, FDPS, RAP1A

Caption: The isoprenoid biosynthetic pathway (IBP, ) provides critical substrates for posttranslational modification of proteins that modulate cell signaling and regulatory processes [–]. The enzymes of this pathway have drawn significant attention aimed at development of both biological probes and potential drugs. Clinically relevant inhibitors of the IBP include statins such as lovastatin (1), which inhibit hydroxymethylglutaryl co-enzyme A (HMG-CoA) reductase and are used to treat hypercholesterolemia, and the nitrogenous bisphosphonates (NBPs) such as zoledronate (2), which inhibit the enzyme farnesyl diphosphate synthase (FDPS) and are used to treat osteoporosis () [, ]. Studies in a variety of cancer cell lines have found that both statins and NBPs reduce cell proliferation, invasion, and migration [, , –]. However, because both the statins and the NBPs inhibit enzymes at relatively early steps of the IBP, the specific isoprenoid(s) responsible for altering malignant cell properties is(are) less clear.
Paper: In vitro studies in a myelogenous leukemia cell line suggest an organized binding of geranylgeranyl diphosphate synthase inhibitors. Jacqueline E. Reilly, et al. Biochem Pharmacol. ;96(2):83-92. PMC4831703, F1
Pathway figure: The isoprenoid biosynthetic pathway (IBP, ) provides critical substrates for posttranslational modification of proteins that modulate cell signaling and regulatory processes [–]
